Reaction: a beta-D-galactosyl-(1<->1')-N-acylsphing-4-enine (MNXM1364157) + sulfate (MNXM58) = an N-acyl-1-beta-D-(3-O-sulfo)-galactosyl-sphing-4-enine (MNXM1368326) + H2O (WATER)
Not balanced or not checked.

The same reaction in each source database:
- Rhea: an N-acyl-1-beta-D-(3-O-sulfo)-galactosyl-sphing-4-enine + H2O = a beta-D-galactosyl-(1<->1')-N-acylsphing-4-enine + sulfate + H(+)

Names: cerebroside-sulfatase
EC numbers: 3.1.6.8 (cerebroside-sulfatase)
Source identifiers: Rhea 21300
MetaNetX MNXR166139
